EC 2.4.1.337: 1,2-diacylglycerol 3-alpha-glucosyltransferase (BRENDA)
Reaction: UDP-alpha-D-glucose + a 1,2-diacyl-sn-glycerol = UDP + a 1,2-diacyl-3-O-(alpha-D-glucopyranosyl)-sn-glycerol
Class: Transferases > Glycosyltransferases > Hexosyltransferases
Synonyms: alpha-monoglucosyldiacylglycerol synthase, Atu2297, MGlcDAG synthase, MGS, UDP-glucose-diacylglycerol glucosyltransferase, UDP-glucose:1,2-diacyl-sn-glycerol 3-D-glucosyltransferase, UDP-glucose:1,2-diacylglycerol 3-D-glucosyltransferase, UDP-glucose:1,2-diacylglycerol glucosyltransferase, UDP-glucose:diacylglycerol glucosyltransferase, uridine diphosphoglucose-diacylglycerol glucosyltransferase
KEGG pathways: Glycerolipid metabolism
MetaCyc pathways: alpha-diglucosyldiacylglycerol biosynthesis; galactolipid biosynthesis II; type I lipoteichoic acid biosynthesis (S. aureus); type IV lipoteichoic acid biosynthesis (S. pneumoniae)

Protein:
- Acholeplasma laidlawii [Berg 2001]
- Atu2297 (Q7CXE5); Agrobacterium tumefaciens, Agrobacterium tumefaciens ATCC 33970 [Semeniuk 2014]
- mgs (Q93P60); Acholeplasma laidlawii [Li 1997, Karlsson 1997, Li 2003, Eriksson 2009, Matsuoka 2016]
- ugtP (P54166); Bacillus subtilis, Bacillus subtilis 168 [Matsuoka 2016]

Reaction and mechanism:
- UDP-glucose + 1,2-diacyl-sn-glycerol = UDP + 3-D-glucosyl-1,2-diacyl-sn-glycerol (electrostatic association of the enzyme with membrane surface is accompanied by hydrophobic interactions and a conformational change. Binding kinetics fit a two-state model); Acholeplasma laidlawii [Li 2003]

Natural substrates and products:
- UDPglucose + 1,2-diacylglycerol -> UDP + 3-D-glucosyl-1,2-diacylglycerol (the enzyme synthesizes the major nonbilayer-prone lipid monoglucosyldiacylglycerol in the membrane, which is important for spontaneous curvature, and is an important site for the lipid surface charge density); Acholeplasma laidlawii [Li 1997, Berg 2001]
- UDPglucose + 1,2-diacylglycerol -> UDP + 3-D-glucosyl-1,2-diacylglycerol (the product monoglucosyldiacylglycerol is the first glucolipid along the glucolipid pathway, and a major nonbilayer-prone lipid in the single membrane); Acholeplasma laidlawii [Karlsson 1997]

Substrates and products:
- enzymic activity depends on the bilayer lipid environment. The activity depends on membrane binding per se but the enzyme must also adopt a certain conformation or orientation, and activity can be substantially modulated by interaction with various charged lipids or soluble molecules; Acholeplasma laidlawii [Li 2003]
- promiscuous glycosyltransferase, usues UDP-glucose or UDP-glucuronic acid as sugar donors; Agrobacterium tumefaciens, Agrobacterium tumefaciens ATCC 33970 [Semeniuk 2014]
- UDP-alpha-D-glucose + 1,2-dioleoyl-sn-glycerol -> UDP + 1,2-dioleoyl-3-O-(alpha-D-glucopyranosyl)-sn-glycerol; Acholeplasma laidlawii [Karlsson 1997]
- UDP-alpha-D-glucose + 1,2-dipalmitoyl-sn-glycerol -> UDP + 1,2-dipalmitoyl-3-O-(alpha-D-glucopyranosyl)-sn-glycerol; Acholeplasma laidlawii [Karlsson 1997]
- UDP-alpha-D-glucose + a 1,2-diacyl-sn-glycerol -> UDP + a 1,2-diacyl-3-O-(alpha-D-glucopyranosyl)-sn-glycerol; Agrobacterium tumefaciens, Agrobacterium tumefaciens ATCC 33970 [Semeniuk 2014]
- UDP-alpha-D-glucuronic acid + a 1,2-diacyl-sn-glycerol -> UDP + a 1,2-diacyl-3-O-(alpha-D-glucuronosyl)-sn-glycerol; Agrobacterium tumefaciens, Agrobacterium tumefaciens ATCC 33970 [Semeniuk 2014]
- UDP-glucose + 1,2-dioleoylglycerol -> UDP + 3-D-glucosyl-1,2-dioleoylglycerol; Acholeplasma laidlawii [Karlsson 1997]
- UDPglucose + 1,2-diacylglycerol -> UDP + 3-D-glucosyl-1,2-diacylglycerol; Acholeplasma laidlawii [Li 1997, Berg 2001, Karlsson 1997]
- UDPglucose + 1,2-dipalmitoylglycerol -> UDP + 3-D-glucosyl-1,2-dipalmitoylglycerol (twice as high enzyme activity as sn-1,2-dioleoylglycerol at all concentrations up to 2.5 mol% concentration); Acholeplasma laidlawii [Karlsson 1997]

Metals and ions:
- Mg2+ (strong dependence on, maximal activity at 15-28 mM MgCl2); Acholeplasma laidlawii [Karlsson 1997]

Activators (+):
- 1,2-dioleoyl-sn-glycero-3-phosphoglycerol (activates); Acholeplasma laidlawii [Berg 2001]
- CHAPS (In CHAPS detergent, mixed micelles, enzyme shows a cooperative dependence on anionic lipids for activity); Acholeplasma laidlawii [Karlsson 1997]
- dioleoyl-phosphatidylglycerol (stimulates the enzyme by an activating, potentially cooperative mechanism. Physiological concentrations of dioleoyl-phosphatidylglycerol influence the turnover number of the enzyme but not the interaction with UDP-glucose); Acholeplasma laidlawii [Karlsson 1997]
- dodecylphosphoglycerol (anionic amphiphiles are essential for the restoration of a proper conformation. Amphiphilic environment with a critical fraction of negatively charged headgroups induces a catalytic, active site conformation of the enzyme); Acholeplasma laidlawii [Li 1997]
- dodecylphosphoglycerol (can stimulate the MGlcDAG synthase activity efficiently with a concomitant protection toward proteolytic digestion); Acholeplasma laidlawii [Li 1997]
- phosphatidylglycerol (anionic amphiphiles are essential for the restoration of a proper conformation. Amphiphilic environment with a critical fraction of negatively charged headgroups induces a catalytic, active site conformation of the enzyme); Acholeplasma laidlawii [Li 1997]
- sn-1,2-dioleoylglycerol (activates); Acholeplasma laidlawii [Karlsson 1997]

KM:
- 0.37 mM for UDP-alpha-D-glucose (pH 8.0, 28°C, presence of 31 mol% CHAPS); Acholeplasma laidlawii [Karlsson 1997]
- 0.39 mM for UDP-alpha-D-glucose (pH 8.0, 28°C, presence of 20 mol% CHAPS); Acholeplasma laidlawii [Karlsson 1997]
- 0.44 mM for UDP-alpha-D-glucose (pH 8.0, 28°C, presence of 25 mol% CHAPS); Acholeplasma laidlawii [Karlsson 1997]

Specific activity:
- 12 µmol/min/mg; Acholeplasma laidlawii [Karlsson 1997]

Function:
- physiological function (enzyme deletion mutants lacking monoglucosyl diacylglycerol and glucuronosyl diacylglycerol or all glycolipids are not impaired in growth or virulence during infection of tobacco leaf discs); Agrobacterium tumefaciens [Semeniuk 2014]
- physiological function (the abnormal morphology of a UgtP mutant is caused by lack of glucolipids. Expression of a monoglucosyldiacylglycerol produced by 1,2-diacylglycerol 3-glucosyltransferase from Acholeplasma laidlawii (alMGS) almost completely suppresses the UgtP disruptant phenotype. Activation of extracytoplasmic function sigmas (SigM, SigV, and SigX) in the UgtP mutant is decreased by alMGS expression, and is suppressed to low levels by MgSO4 addition. When alMGS and Acholeplasma laidlawii 1,2-diacylglycerol-3-glucose (1->2)-glucosyltransferase producing diglucosyldiacylglycerol are simultaneously expressed, SigX activation is repressed to wild type level); Bacillus subtilis, Acholeplasma laidlawii [Matsuoka 2016]

Localisation:
- membrane; Acholeplasma laidlawii [Li 1997, Karlsson 1997, Li 2003]
- membrane (associated with, in vitro enzyme binds less efficiently to liposomes containing only zwitterionic lipids whereas increasing fractions of anionic phosphatidyglycerol or cardiolipin strongly promote binding); Acholeplasma laidlawii [Li 2003]
- membrane (bound to); Acholeplasma laidlawii [Berg 2001]

Subunits:
- 1 * 40000, SDS-PAGE; Acholeplasma laidlawii [Karlsson 1997]
- x * 40000, SDS-PAGE; Acholeplasma laidlawii [Karlsson 1997]

Molecular weight:
- 40000 Da (1 * 40000, SDS-PAGE); Acholeplasma laidlawii [Karlsson 1997]
- 40000 Da (x * 40000, SDS-PAGE); Acholeplasma laidlawii [Karlsson 1997]

Thermal stability:
- 20 °C (half-life is around 1.8 h); Acholeplasma laidlawii [Karlsson 1997]
- 28 °C (half-life in 1,2-dioleoylphosphatidylglycerol-CHAPS micelles is more than 2 h, half-life is less than 0.5 h in 1,2-dioleoylphosphatidylcholine-CHAPS micelles); Acholeplasma laidlawii [Li 1997]
- 4 °C (half-life is around 50 h); Acholeplasma laidlawii [Karlsson 1997]

Stability:
- total digestion by proteinase K, trypsin or chymotrypsin when no lipid is present, the activity is highly restored in micelles containing 1,2-dioleoyl-phosphatidylglycerol and 1,2-dioleoyl-phosphatidylserine; Acholeplasma laidlawii [Li 1997]

Storage:
- -20°C or -50°C, stable for at least 48 days; Acholeplasma laidlawii [Karlsson 1997]
- -20°C, stable for at least 48 days; Acholeplasma laidlawii [Karlsson 1997]
- 20°C, 100 mM KH2PO4/K2HPO4, pH 8, 20% (v/v) glycerol, and 20 mM CHAPS, half-life 1.8 h; Acholeplasma laidlawii [Karlsson 1997]
- 4°C, 100 mM KH2PO4/K2HPO4, pH 8, 20% (v/v) glycerol, and 20 mM CHAPS, half-life 50h; Acholeplasma laidlawii [Karlsson 1997]

Cloning:
- expression in Escherichia coli; Acholeplasma laidlawii [Berg 2001, Li 2003, Eriksson 2009]

Purification:
- Binding of the enzyme to lipid bilayers containing biological fractions of anionic lipids is essentially irreversible under most conditions examined. Binding is strongly influenced by anionic lipids, by nonbilayer-prone molecules and by charged polypeptides. Binding to membranes follows a two-step process. The binding is faster and stronger by electrostatic attraction, but hydrophobic interactions are also involved in enhancing the binding and activation process. Once the enzyme is bound to the membrane, it is practically glued in an irreversible fashion; Acholeplasma laidlawii [Li 2003]
- during purification, the concentration of detergent is just as important as the type of detergent, and a low concentration of n-dodecyl-beta-D-maltoside (about 1 x critical micelle concentration) is the best for keeping the protein stable and homogeneous; Acholeplasma laidlawii [Eriksson 2009]
- proteolytic resistance shows a good correlation with the enzyme activity in various lipid-CHAPS mixed micelles. Anionic lipids 1,2-dioleoyl-phosphatidylglycerol and 1,2-dioleoyl-posphatidylserine are able to protect the exposed MGlc-DAG synthase from digestion, whereas 1,2-dioleoyl-phosphatidylcholine and diglucosyldiacylglycerol can not. The detergent dodecylphosphoglycerol can also stimulate the MGlcDAG synthase activity efficiently with a concomitant protection toward proteolytic digestion; Acholeplasma laidlawii [Li 1997]

Renaturation:
- critical fractions of anionic phospholipids 1,2-dioleoyl-phosphatidylglycerol and 1,2-dioleoyl-posphatidylserine are essential for the restoration of enzyme activity, while the zwitterionic 1,2-dioleoyl-phosphatidylcholine and the uncharged diglucosyldiacylglycerol are not; Acholeplasma laidlawii [Li 1997]

Application:
- synthesis (optimization of protein expression through controlling a few basic expression parameters, including temperature and growth media. The final expression level can be increased by two orders of magnitude, reaching 170 mg of pure protein per litre culture); Acholeplasma laidlawii [Eriksson 2009]

Names used:
- alpha-monoglucosyldiacylglycerol synthase; Acholeplasma laidlawii [Eriksson 2009, Matsuoka 2016]
- Atu2297; Agrobacterium tumefaciens [Semeniuk 2014]
- MGlcDAG synthase; Acholeplasma laidlawii [Li 1997]
- MGS; Acholeplasma laidlawii [Matsuoka 2016]
- UgtP; Bacillus subtilis [Matsuoka 2016]

References:
[Li 1997] Li, L.; Karlsson, O.P.; Wieslander, A. Activating amphiphiles cause a conformational change of the 1,2-diacylglycerol 3-glucosyltransferase from Acholeplasma laidlawii membranes according to proteolytic digestion (1997), J. Biol. Chem., 272, 29602-29606.
[Berg 2001] Berg, S.; Edman, M.; Li, L.; Wikstrom, M.; Wieslander, A. Sequence properties of the 1,2-diacylglycerol 3-glucosyltransferase from Acholeplasma laidlawii membranes: recognition of a large group of lipid glycosyltransferases in eubacteria and archaea (2001), J. Biol. Chem., 276, 22056-22063.
[Karlsson 1997] Karlsson, O.P.; Dahlqvist, A.; Vikstroem, S.; Wieslander, A. Lipid dependence and basic kinetics of the purified 1,2-diacylglycerol 3-glucosyltransferase from membranes of Acholeplasma laidlawii (1997), J. Biol. Chem., 272, 929-936.
[Li 2003] Li, L.; Storm, P.; Karlsson, O.P.; Berg, S.; Wieslander, A. Irreversible binding and activity control of the 1,2-diacylglycerol 3-glucosyltransferase from Acholeplasma laidlawii at an anionic lipid bilayer surface (2003), Biochemistry, 42, 9677-9686.
[Semeniuk 2014] Semeniuk, A.; Sohlenkamp, C.; Duda, K.; Hölzl, G. A bifunctional glycosyltransferase from Agrobacterium tumefaciens synthesizes monoglucosyl and glucuronosyl diacylglycerol under phosphate deprivation (2014), J. Biol. Chem., 289, 10104-10114.
[Eriksson 2009] Eriksson, H.M.; Persson, K.; Zhang, S.; Wieslander, K. High-yield expression and purification of a monotopic membrane glycosyltransferase (2009), Protein Expr. Purif., 66, 143-148.
[Matsuoka 2016] Matsuoka, S.; Seki, T.; Matsumoto, K.; Hara, H. Suppression of abnormal morphology and extracytoplasmic function sigma activity in Bacillus subtilis ugtP mutant cells by expression of heterologous glucolipid synthases from Acholeplasma laidlawii (2016), Biosci. Biotechnol. Biochem., 80, 2325-2333 .